MNXR171567: reaction in the MetaNetX namespace

Reaction: a 5'-end diphospho-guanosine in mRNA (MNXM1091129) + GTP (MNXM1103553) = a 5'-end (5'-triphosphoguanosine)-guanosine in mRNA (MNXM1091131) + diphosphate (MNXM11)
Not balanced or not checked.
Compounds:
- a 5'-end diphospho-guanosine in mRNA (MNXM1091129; rheaG:15679)
- GTP (MNXM1103553; chebi:37565), C10H12N5O14P3, charge -4, SMILES NC1=NC2=C(N=CN2[C@@H]2O[C@H](COP(=O)([O-])OP(=O)([O-])OP(=O)([O-])[O-])[C@@H](O)[C@H]2O)C(=O)N1
- a 5'-end (5'-triphosphoguanosine)-guanosine in mRNA (MNXM1091131; rheaG:15681)
- diphosphate (MNXM11; chebi:33019), HO7P2, charge -3, SMILES [H]OP(=O)([O-])OP(=O)([O-])[O-]

The same reaction in each source database:
- Rhea 60844: a 5'-end diphospho-guanosine in mRNA + GTP + H(+) = a 5'-end (5'-triphosphoguanosine)-guanosine in mRNA + diphosphate
